# Endoplasmic reticulum-Golgi intermediate compartment membrane
Organism: Homo sapiens
Source: UniProt location, location

Members (46):
- ASPSCR1, ATP6AP1, BCAP31, CLN8, COPZ2, DCSTAMP, ERGIC1, ERGIC2, ERGIC3, GOLGA2, GORASP1, KDELR1, LAMP5, LMAN1, LMAN1L, LMAN2, MPPE1, NAT8, NAT8B, PIEZO1, PLPP3, PRRG4, RAB2A, ROBO1, SEC22B, SLC35C2, STING1, STX17, STX5, SURF4, TM6SF2, TMED1, TMED10, TMED2, TMED3, TMED5, TMED7, TMED9, TRIP11, VMA12, VMA21, VMP1, VPS13B, YIF1A, YIF1B, ZDHHC20